SL degradation: GM1 to LacCer degradation enabled by NEU1 Hsap
Organism: Homo sapiens
Type: Gene Ontology causal activity model
Gene products: CTSA, GLB1, GM2A, HEXA, HEXB, NEU1, SLC17A5

Activities in causal order:
1. enzyme activator activity, enabled by CTSA [direct assay: PMID 37205763]
   occurs in: endolysosome lumen [PMID 27498570]
   directly positively regulates (+) step 2 (NEU1 exo-alpha-sialidase activity) [direct assay: PMID 37205763]; step 4 (GLB1 beta-galactosidase activity) [direct assay: PMID 37205763]

2. exo-alpha-sialidase activity, enabled by NEU1 [direct assay: PMID 37205763]
   ganglioside GM1 (located in endolysosomal intralumenal vesicle membrane) => beta-D-galactosyl-(1->3)-N-acetyl-beta-D-galactosaminyl-(1->4)-beta-D-galactosyl-(1->4)-beta-D-glucosyl-(1<->1')-Cer (located in endolysosomal intralumenal vesicle membrane) + N-acetylneuraminate (located in endolysosome lumen) [PMID 37205763, PMID 7592859]
   occurs in: endolysosome lumen [PMID 27498570]
   part of: ganglioside catabolic process [PMID 11696012]

3. sialic acid:proton symporter activity, enabled by SLC17A5 [direct assay: PMID 36662855]
   N-acetylneuraminate (located in endolysosome lumen) + hydron (located in endolysosome lumen) => N-acetylneuraminate (located in cytosol) + hydron (located in cytosol) [PMID 36662855]
   occurs in: endolysosome membrane [PMID 27498570]
   part of: ganglioside catabolic process [PMID 29747811]

4. beta-galactosidase activity, enabled by GLB1 [direct assay: PMID 19472408]
   beta-D-galactosyl-(1->3)-N-acetyl-beta-D-galactosaminyl-(1->4)-beta-D-galactosyl-(1->4)-beta-D-glucosyl-(1<->1')-Cer (located in endolysosomal intralumenal vesicle membrane) => N-acetyl-beta-D-galactosaminyl-(1->4)-beta-D-galactosyl-(1->4)-beta-D-glucosyl-(1<->1')-N-acylsphingosine (located in endolysosomal intralumenal vesicle membrane) + D-galactose (located in endolysosome lumen) [PMID 19472408]
   occurs in: endolysosome lumen [PMID 27498570]
   part of: ganglioside catabolic process [PMID 19472408]

5. lipid chaperone activity, enabled by GM2A [direct assay: PMID 30988135]
   N-acetyl-beta-D-galactosaminyl-(1->4)-beta-D-galactosyl-(1->4)-beta-D-glucosyl-(1<->1')-N-acylsphingosine (located in endolysosomal intralumenal vesicle membrane) => N-acetyl-beta-D-galactosaminyl-(1->4)-beta-D-galactosyl-(1->4)-beta-D-glucosyl-(1<->1')-N-acylsphingosine (located in endolysosomal intralumenal vesicle membrane) [PMID 30988135]
   occurs in: endolysosome lumen [PMID 27498570]
   part of: ganglioside catabolic process [PMID 30988135]

6. beta-N-acetylhexosaminidase activity, enabled by beta-N-acetylhexosaminidase complex (made of HEXA, HEXB) [direct assay: PMID 8672428]
   N-acetyl-beta-D-galactosaminyl-(1->4)-beta-D-galactosyl-(1->4)-beta-D-glucosyl-(1<->1')-N-acylsphingosine (located in endolysosomal intralumenal vesicle membrane) => beta-D-galactosyl-(1->4)-beta-D-glucosyl-(1<->1)-ceramide (located in endolysosomal intralumenal vesicle membrane) + D-galactose (located in endolysosome lumen) [PMID 8672428]
   occurs in: endolysosome lumen [PMID 27498570]
   part of: ganglioside catabolic process [PMID 8672428]